MNXR114423: reaction in the MetaNetX namespace

Reaction: Holyrine A (MNXM11826) = O-Demethyl-N-demethyl-staurosporine (MNXM9939)
Not balanced or not checked.

The same reaction in each source database:
- KEGG R11123: Holyrine A <=> O-Demethyl-N-demethyl-staurosporine
